Immune pathways involved in thrombosis
Immunomodulation and Thrombolytic Approaches in the Management of Deep Vein Thrombosis and Pulmonary Embolism. Angelie Pathak, et al. Cardiol Cardiovasc Med. 2025;9(4). PMC12410823, F5

Immune pathways involved in thrombosis. Six main contributing mechanisms: leukocyte activation via thrombin and PAR-1, antibody-mediated complement activation, neutrophil extracellular trap formation, chemokine modulation of coagulation, inflammasome-driven endothelial and platelet activation, and STING pathway-mediated cytokine release
